chondroitin sulfate N-acetylgalactosaminyltransferase 1/2
KEGG ortholog K00746
Symbol: CSGALNACT1_2
EC: 2.4.1.174, 2.4.1.175

[Reactions catalysed]
- UDP-N-acetyl-D-galactosamine + G00157 <=> UDP + G00158 (R05929)

[Pathways]
- Glycosaminoglycan biosynthesis - chondroitin sulfate / dermatan sulfate (map00532)
- Metabolic pathways (map01100)

[Modules]
- Glycosaminoglycan biosynthesis, chondroitin sulfate backbone (M00058)

[Diseases]
- Skeletal dysplasia with joint laxity and advanced bone age (H02551)

[Functional classification]
- KEGG Orthology (KO) > Brite Hierarchies > Protein families: metabolism > Glycosyltransferases
- Enzymes > 2. Transferases > 2.4  Glycosyltransferases > 2.4.1  Hexosyltransferases > 2.4.1.174  glucuronylgalactosylproteoglycan 4-beta-N-acetylgalactosaminyltransferase
- Enzymes > 2. Transferases > 2.4  Glycosyltransferases > 2.4.1  Hexosyltransferases > 2.4.1.175  glucuronosyl-N-acetylgalactosaminyl-proteoglycan 4-beta-N-acetylgalactosaminyltransferase
- Glycosyltransferases > Glycan extension > O-Glycan
- Glycosyltransferase reactions [br08203.html] > N-Acetylgalactosaminyltransferase reactions

[Genes in model organisms]
- Homo sapiens (human): CSGALNACT2, CSGALNACT1
- Mus musculus (house mouse): Csgalnact1, Csgalnact2
- Drosophila melanogaster (fruit fly): Csgalnact
- Rattus norvegicus (rat): Csgalnact2, Csgalnact1

[Cross-references]
- GO: 0047237 0047238
- CAZy: GT7

[References]
- Uyama T et al. Molecular cloning and expression of human chondroitin N-acetylgalactosaminyltransferase: the key enzyme for chain initiation and elongation of chondroitin/dermatan sulfate on the protein linkage region tetrasaccharide shared by heparin/heparan sulfate. J Biol Chem 277:8841-6 (2002) doi:10.1074/jbc.M111434200
